Target: CCDC82
Organism: Homo sapiens
Identifier: Q8N4S0
Protein name: Coiled-coil domain-containing protein 82

Regulation collected from pathway and interaction resources:
1. ATM (Serine-protein kinase ATM) acts on CCDC82 [SPIKE; PMID 17525332]
2. ATR (Serine/threonine-protein kinase ATR) acts on CCDC82 [HPRD, PhosphoSite, SPIKE, iPTMnet, phosphoELM; PMID 18077418]
3. E2F4 (Transcription factor E2F4) regulates transcription of CCDC82 [HTRIdb; PMID 17531812]
4. FOXP3 (Forkhead box protein P3) regulates transcription of CCDC82 [HTRIdb; PMID 20554955]
5. Phosphorylation at Ser154 by ATR [HPRD, PhosphoSite, phosphoELM]

Intercellular roles and location: intracellular